A glycan

Properties:
* Mass: 1313.2 (Ser/Thr)
* Composition: (Gal)2 (GalNAc)1 (GlcNAc)1 (Neu5Ac)2 (Ser/Thr)1

This glycan is (Gal)2 (GalNAc)1 (GlcNAc)1 (Neu5Ac)2 (Ser/Thr)1.
KEGG glycan G04877

Cross-references:
* CCSD
* GlyTouCan: G17326TY
* JCGGDB: JCGG-STR030044
